NADH dehydrogenase (ubiquinone) 1 alpha subcomplex subunit 9
KEGG ortholog K03953
Symbol: NDUFA9

Pathways:
- Oxidative phosphorylation (map00190)
- Metabolic pathways (map01100)
- Thermogenesis (map04714)
- Retrograde endocannabinoid signaling (map04723)
- Non-alcoholic fatty liver disease (map04932)
- Alzheimer disease (map05010)
- Parkinson disease (map05012)
- Amyotrophic lateral sclerosis (map05014)
- Huntington disease (map05016)
- Prion disease (map05020)
- Pathways of neurodegeneration - multiple diseases (map05022)
- Chemical carcinogenesis - reactive oxygen species (map05208)
- Diabetic cardiomyopathy (map05415)

Modules:
- NADH dehydrogenase (ubiquinone) 1 alpha subcomplex (M00146)

Diseases:
- Mitochondrial complex I deficiency (H00473)

Genes in model organisms:
- Homo sapiens (human): NDUFA9
- Mus musculus (house mouse): Ndufa9
- Drosophila melanogaster (fruit fly): ND-39
- Caenorhabditis elegans (nematode): nduf-9
- Arabidopsis thaliana (thale cress): AT2G20360
- Rattus norvegicus (rat): Ndufa9
- Danio rerio (zebrafish): ndufa9a
- Oryza sativa japonica (Japanese rice): 4331143

Cross-references:
- TC: 3.D.1.6

References:
- Fearnley IM et al. NADH:ubiquinone oxidoreductase from bovine heart mitochondria. cDNA sequences of the import precursors of the nuclear-encoded 39 kDa and 42 kDa subunits. Biochem J 278 ( Pt 3):821-9 (1991) PMID:1832859
